Organism: Homo sapiens

Regulation collected from pathway and interaction resources:
1. SIRPA (Tyrosine-protein phosphatase non-receptor type substrate 1) acts on [this gene product] [Adhesome, CellPhoneDB, HINT, HPRD, InnateDB, SPIKE, Wang, Wojtowicz2020, connectomeDB2020; PMID 12972543, 16081415, 17070842, 18045614, 18633106, 18657508, 24550402, 33961781, 36080360, 16291597, 9872987, 16189514, 10572074, 23602662]
2. THBS1 (Thrombospondin-1) activates [this gene product] [CellChatDB, CellTalkDB, Fantom5, Guide2Pharma, HPMR, HPRD, Ramilowski2015, STRING, UniProt, Wang, connectomeDB2020, iTALK; PMID 11980922, 10397731, 15842360, 8550562, 9169439]
3. PTK2 (Focal adhesion kinase 1) acts on [this gene product] [Adhesome, HPRD, PhosphoPoint, SPIKE; PMID 9169439, 16189514]
4. COL4A1 (Collagen alpha-1(IV) chain) acts on [this gene product] [CellTalkDB, Fantom5, STRING, iTALK; PMID 32196115]
5. COL4A3 (Collagen alpha-3(IV) chain) acts on [this gene product] [CellTalkDB, Cellinker, Fantom5, Ramilowski2015, STRING, connectomeDB2020, iTALK; PMID 10493512]
6. COL4A4 (Collagen alpha-4(IV) chain) acts on [this gene product] [CellTalkDB, Fantom5, STRING, iTALK; PMID 32196115]
7. COL4A5 (Collagen alpha-5(IV) chain) acts on [this gene product] [CellTalkDB, Fantom5, STRING, iTALK; PMID 32196115]
8. COL4A6 (Collagen alpha-6(IV) chain) acts on [this gene product] [CellTalkDB, Fantom5, STRING, iTALK; PMID 32196115]
9. COMP (Cartilage oligomeric matrix protein) activates [this gene product] [CellChatDB, KEGG, Wang, connectomeDB2020; PMID 20033473]
10. LGALS9 (Galectin-9) acts on [this gene product] [CellTalkDB; PMID 32103204]
11. MYC (Myc proto-oncogene protein) activates [this gene product] [SPIKE; PMID 17093053]
12. SIRPB2 (Signal-regulatory protein beta-2) acts on [this gene product] [SPIKE, connectomeDB2020; PMID 15383453]
13. SIRPG (Signal-regulatory protein gamma) acts on [this gene product] [CellChatDB, CellPhoneDB, Wojtowicz2020, connectomeDB2020; PMID 15294972]
14. SPI1 (Transcription factor PU.1) acts on [this gene product] [SPIKE; PMID 10542290]
15. THBS2 (Thrombospondin-2) activates [this gene product] [CellChatDB, CellTalkDB, Fantom5, HPMR, Ramilowski2015, SIGNOR, UniProt, Wang, connectomeDB2020, iTALK; PMID 8550562]
16. VTN (Vitronectin) acts on [this gene product] [CellTalkDB, Fantom5, STRING, iTALK; PMID 32196115]
17. Signalling regulators without a cited paper, each activates [this gene product]: CD40LG, NRF1 [Wang]; SCN8A [KEGG]; THBS3, THBS4 [CellChatDB, Wang]
18. NRF1 (Nuclear respiratory factor 1) induces transcription of [this gene product] [ExTRI, NTNU.Curated; PMID 14747477, 15992771, 24250222]
19. Transcription factors without a cited paper, each regulates transcription of [this gene product]: SPI1 [TFe, DoRothEA confidence A]
20. hsa-miR-222-3p targets the mRNA of [this gene product] [miRTarBase; PMID 31933820]
21. Binding partners, no direction known: GNAI1 [HPRD, SPIKE; PMID 11306274, 16189514]; ITGA2 [Adhesome, HINT, MPPI, Wang; PMID 9529384, 10397731]; ITGA5 [Adhesome, Wang; PMID 2277087]; ITGAV [Adhesome, HPRD, Wang; PMID 10545994]; ITGB1 [Adhesome, HINT, MPPI, Wang; PMID 10397731, 10891456, 11264185, 2277087, 9529384]; P2RY2 [HPRD, SPIKE; PMID 11331301, 16189514]; RHAG [HPRD, SPIKE; PMID 12393442, 8563755, 16189514]

Intercellular roles and location: adhesion, cell adhesion, cell surface, cell surface ligand, extracellular, intracellular, matrix adhesion, plasma membrane, plasma membrane transmembrane, receptor, transmembrane

Target: CD47
Identifier: Q08722
Protein name: Leukocyte surface antigen CD47